Pathway figure: Cell Stiffness Is a Biomarker of the Metastatic Potential of Ovarian Cancer Cells
Paper: Cell Stiffness Is a Biomarker of the Metastatic Potential of Ovarian Cancer Cells. Wenwei Xu, et al. PLoS One. 2012;7(10):e46609. PMC3464294, F4
Candidate Homo sapiens genes, from OCR of the figure and alias matching: PLAU, PLAT, PLG, VEGFA, VTN, WIF1, PLAUR, NUCLEOLIN, LRP5, TAB1, SMAD2, SMAD3, CRK, ILK, XIAP, FRAT1, CAT, SHE, DOCK1, VAV1, NLK, RHOA, GRB2, MDM2, RAC1, LIMK2, MMP7, LIMK1, HRAS, PAK1, EIF4E, MTOR

Caption: Red thermometer: genes transcriptionally up-regulated in HEY A8 cells; blue thermometer: genes transcriptionally down-regulated in HEY A8 cells; yellow thermometer: proteins topologically relevant to the set of up-regulated genes.
